# sarafotoxin S6c
Type: peptide

Targets:
1. ETB receptor [EDNRB] (agonist, full agonist, selective; pKd 8.8-9.8; human; PMID 8904635, 8587419)
2. ETB receptor [Ednrb] (agonist, full agonist; pKd 10.2-10.8; rat; PMID 8904635, 1850245)